Regulon: INO2 regulon
Organism: Saccharomyces cerevisiae S288c
Source: YEASTRACT+ (part 2 of 3)
Targets: 5070 genes: 1185 with DNA binding evidence, 4855 with expression evidence, 970 with both
Sign: positive means that the factor raises the gene's expression
Systematic name: YDR123C
Product: Ino2p

lacZ - wt vs TF mutant (indirect evidence; Kersting 2004, PMID 15201274). Strain S288c. Condition: inositol-depleted medium - low constitutive EKI1 expression; cells grown to mid log phase. Genes positively regulated (1):
EKI1

lacZ - wt vs TF mutant (indirect evidence; Hoppen 2005, PMID 16034810). Strain SS92.3-1. Condition: Depressing conditions: 5 microM . inositol +5 microM choline. Genes positively regulated (9):
OLE1, VHT1, ARG4, ERG20, INO1, URA8, FAR8, RSF1, GPD2

lacZ - wt vs TF mutant (indirect evidence; Hoppen 2005, PMID 16034810). Strain SS92.3-1. Condition: Repressing conditions: 200 microM inositol +2mM choline. Genes negatively regulated (1):
OLE1

lacZ - wt vs TF mutant (indirect evidence; Hoppen 2005, PMID 16034810). Strain SS92.3-1. Condition: Repressing conditions: 200 microM inositol +2mM choline. Genes positively regulated (9):
VHT1, ARG4, ERG20, INO1, URA8, FAR8, RSF1, GPD2, URA7

lacZ - wt vs TF mutant (indirect evidence; Hoppen 2005, PMID 16034810). Strain SS92.3-1. Condition: Depressing conditions: 5 microM . inositol +5 microM choline. Genes negatively regulated (1):
URA7

lacZ - wt vs TF mutant (indirect evidence; Soto 2008, PMID 18276583). Strain S288c. Condition: zinc depletion (inositol-containing medium). Genes positively regulated (1):
CKI1

Northern blot - wt vs TF mutant (indirect evidence; Esposito 2010, PMID 20018175). Strain S288c. Condition: SC medium; mid-log phase. Genes positively regulated (1):
INO1

lacZ - wt vs TF mutant (indirect evidence; Chen 2010, PMID 20162531). Strain BY4742. Condition: CIT2-lacZ reporter gene was transformed into a wt vs isogenic bHLH knock-out RO+ strains (DELTAino2 with mitochondrial DNA). CIT2-lacZ expression was assayed from cultures grown in the absence (I-C-) or presence of inositol and choline (I+C+) containing either low-phosphate (Pi low) or high-phosphate (Pi high). The I-C- medium contained 10 microM inositol to allow for growth of this inositol auxotrophs. Genes negatively regulated (1):
CIT2

lacZ - wt vs TF mutant (indirect evidence; Chen 2010, PMID 20162531). Strain BY4742. Condition: RTG3-cat reporter gene was transformed into a wt vs isogenic bHLH knock-out RO+ strains (DELTAino2 with mitochondrial DNA). CIT2-lacZ expression was assayed from cultures grown in the absence (I-C-) or presence of inositol and choline (I+C+) containing either low-phosphate (Pi low) or high-phosphate (Pi high). The I-C- medium contained 10 microM inositol to allow for growth of this inositol auxotrophs. Genes negatively regulated (1):
RTG3

lacZ - wt vs TF mutant (indirect evidence; Chen 2010, PMID 20162531). Strain BY4742. Condition: RTG3-cat reporter gene was transformed into a wt vs isogenic bHLH knock-out RO+ strains (DELTAino2 without mitochondrial DNA). CIT2-lacZ expression was assayed from cultures grown in the absence (I-C-) or presence of inositol and choline (I+C+) containing either low-phosphate (Pi low) or high-phosphate (Pi high). The I-C- medium contained 10 microM inositol to allow for growth of this inositol auxotrophs. Genes positively regulated (1):
RTG3

RT-PCR - wt vs TF mutant (indirect evidence; Wimalarathna 2011, PMID 21538248). Strain S288c. Condition: exposure to 100 µM inositol. Genes positively regulated (12):
EKI1, ITR1, LPP1, CHO1, PSD2, INM1, ERG3, ERG6, PAH1, PSD1, TGL5, PLC1

Proteomics - wt vs TF mutant (indirect evidence; Fei 2011, PMID 22057011). Strain S288c. Condition: YPD medium; mid-log phase. Genes positively regulated (14):
LDH1, SLC1, GAT1, ERG1, ERG7, AYR1, YJU3, ERG27, ERG6, FAA4, LPL1, DGA1, FAA1, FAT1

Proteomics - wt vs TF mutant (indirect evidence; Fei 2011, PMID 22057011). Strain S288c. Condition: YPD medium; mid-log phase. Genes negatively regulated (3):
AHA1, HSC82, HSP82

RT-PCR - wt vs TF mutant (indirect evidence; Fei 2011, PMID 22057011). Strain S288c. Condition: YPD medium; mid-log phase. Genes positively regulated (1):
TGL4

RT-PCR - wt vs TF mutant (indirect evidence; Shetty 2013, PMID 23174187). Strain S288c. Condition: complete synthetic medium containing 10 μM or 75 μM inositol. Genes negatively regulated (1):
SNA3

RT-PCR - wt vs TF mutant (indirect evidence; Shetty 2013, PMID 23174187). Strain S288c. Condition: complete synthetic medium lacking inositol. Genes negatively regulated (1):
SNA3

RT-PCR - wt vs TF mutant (indirect evidence; Gururaj 2013, PMID 23737533). Strain S288c. Condition: Inositol depletion. Genes positively regulated (1):
INO1

Western blot - wt vs TF mutant (indirect evidence; Gururaj 2013, PMID 23737533). Strain S288c. Condition: 1 g/ml tunicamycin. Genes positively regulated (1):
ORM2

lacZ - wt vs TF mutant (indirect evidence; Pascual 2013, PMID 24196957). Strain S288c. Condition: YEPD medium  or SC medium supp. with 2% glucose. Genes negatively regulated (1):
PAH1

RT-PCR - wt vs TF mutant (indirect evidence; Zhang 2014, PMID 25211324). Strain S288c. Condition: SC 2% glucose. Genes positively regulated (1):
INM1

Northern blot - wt vs TF mutant (indirect evidence; Hirsch 1986, PMID 3025587). Strain S288c. Condition: cells grown in 10 mM inositol; synthetic medium. Genes positively regulated (1):
INO1

Northern blot - wt vs TF mutant (indirect evidence; Bailis 1987, PMID 3031455). Strain S288c. Condition: inositol/choline derepressing conditions. Genes positively regulated (1):
CHO1

BETA-galactosidase assay (indirect evidence; Ravi 2019, PMID 30879088). Strain BY4741. Condition: synthetic complete medium-Ura 30 .C for 4 h. Genes positively regulated (1):
INO1

BETA-galactosidase assay (indirect evidence; Ravi 2019, PMID 30879088). Strain BY4741. Condition: synthetic complete medium-Ura with 75 microM inositol, 30 .C for 4 h. Genes positively regulated (1):
INO1

lacZ - wt vs TF mutant (indirect evidence; Chidambaram 2022, PMID 35416329). Strain BY4741. Condition: SD medium. Genes positively regulated (1):
OPI3

lacZ - wt vs TF mutant (indirect evidence; Chidambaram 2022, PMID 35416329). Strain BY4741. Condition: SD-Ura medium containing 2% glucose, mid-log phase. Genes positively regulated (1):
OPI3

Beta-gal - wt vs TF mutant (indirect evidence; Chidambaram 2022, PMID 35416329). Strain BY4741. Condition: SD medium. Genes positively regulated (1):
OPI3

 (Donahue 1981, PMID 7016881). Strain S288c. Genes regulated, sign not stated (1):
INO1

 (Hasslacher 1993, PMID 8098706). Strain S288c. Genes regulated, sign not stated (1):
ACC1

Northern blot - wt vs TF mutant (indirect evidence; Murakami 1993, PMID 8098707). Strain S288c. Condition: cells grown to late logarithmic phase in defined medium lacking or supplemented with 75 uM inositol. Genes negatively regulated (1):
ACC1

Northern blot - wt vs TF mutant (indirect evidence; Osherov 1993, PMID 8098709). Strain S288c. Condition: cells grown to late logarithmic phase in defined medium lacking or supplemented with 75 pM inositol and 1 mM choline. Genes positively regulated (1):
ACC1

lacZ - wt vs TF mutant (indirect evidence; Nikoloff 1994, PMID 8125958). Strain BRS 1127. Condition: SC medium. Genes positively regulated (1):
INO1

lacZ - wt vs TF mutant (indirect evidence; Nikoloff 1994, PMID 8125958). Strain BRS 1127. Condition: SC medium without inositol. Genes positively regulated (1):
INO1

Northern blot - wt vs TF mutant (indirect evidence; Hosaka 1994, PMID 8188619). Strain S288c. Genes regulated, sign not stated (3):
CHO2, OPI3, CKI1

Northern blot - wt vs TF mutant (indirect evidence; Lai 1994, PMID 8294482). Strain S288c. Condition: Inositol presence. Genes positively regulated (1):
ITR1

lacZ - wt vs TF mutant (indirect evidence; Hiesinger 1997, PMID 9326360). Strain S288c. Condition: inositol/choline derepressing conditions. Genes positively regulated (1):
ACS2

lacZ - wt vs TF mutant (indirect evidence; Shen 1998, PMID 9565583). Strain S288c. Condition: Inositol presence. Genes positively regulated (1):
PGS1

lacZ - wt vs TF mutant (indirect evidence; Dzugasová 1998, PMID 9799363). Strain S288c. Condition: cells grown to mid log phase in synthetic medium lacking inositol / choline (derepressing conditions). Genes positively regulated (1):
PGS1

Microarray analysis - wt vs TF mutant (indirect evidence; Chua 2006, PMID 16880382). Condition: Cells grown in synthetic medium supplemented with 2% dextrose. Genes positively regulated (59):
YBR090C, GBP2, YCL002C, RER1, MAK31, CDC36, TRP4, VPS74, DLD3, GET2, YER134C, MNT2, ADH4, ZRT1, EMC4, YRB30, RPL30, GTR2, CLC1, YHB1, NOP10, DBP8, FLX1, DFG10, SNL1,
LSM1, SUI2, RSM26, ILM1, YKT6, EMC6, PNP1, YPT6, COQ11, NKP2, BET5, PSP2, PLB2, ANY1, DAL82, PPN2, TRM112, AIF1, ZPS1, CSI2, DBP5, LSC1, SYC1, HIS3, HES1,
SPS4, SAM4, ALG5, NIP7, YPR063C, YPR147C, AVT5, POP8, CDS1

Microarray analysis - wt vs TF overexpression (indirect evidence; Chua 2006, PMID 16880382). Condition: Cells grown in selective medium supplemented with 2% raffinose before induction with 2% galactose for 3 h. Genes negatively regulated (191):
YBR090C, PHO3, AMN1, DTR1, MBA1, GPX2, MRPS5, MIC12, MRPL37, MRPL27, MAL31, BIK1, ADY2, RRP43, IMG2, HO, UGA4, UGA3, NRP1, STP4, MRP10, MCD1, DAD1, MIX14, YDR239C,
MTH1, MRP1, YHP1, PAC11, PLM2, GIN4, STL1, DSF1, HXT13, GLY1, GTT3, RSM18, FCY2, FCY22, RNR1, RAD51, DSE1, RPL22B, AGX1, GNA1, HXT10, MIC19, IGD1, YFR035C, RMR1,
RRT6, SCW11, MSB2, DPC29, BUD9, VMA21, CLB1, CLB6, MEP1, TDH3, RSM27, TOS2, MPC3, PXR1, BCD1, NOP10, HXT4, HXT1, RPL42B, DSE2, MRPL6, SKG6, SPO12, FMO1, SMN1,
PHO12, SUC2, AIM20, SIM1, RPI1, FMC1, TIR3, FAA3, HXT8, ELO1, SWE1, PFD1, RFA3, GLG2, TIM8, JEN1, ASH1, NNR2, MRPL31, YKL107W, CWP1, MDM35, MRPL20, RNP1, COX17,
NFG1, MLO50, BMT6, RAX2, MMR1, TUB4, FRE1, EXG1, FBP1, SMC6, INA1, DIF1, NGK1, PHO84, YML119W, AIM33, ATP18, HUG1, SUR7, AIM32, MRPL39, PLB2, NPL6, FDO1, INP2,
ECM5, ICY1, YMR206W, GAS3, FUS2, COX7, ADH2, FKS3, EGT2, RFA2, PCL1, WSC2, AAH1, MRPL50, RSM19, DSE4, HXT11, NDJ1, ARG1, HMS1, TOM6, SGO1, LEU9, SPP2, IES4,
DFR1, SRL1, CDC31, RBL2, UAF30, SFG1, MEK1, YOR387C, DIP5, CLN2, ATG41, FLC1, NIP7, SVS1, ODC1, COX11, HHO1, GCR1, HTC1, ECM23, CIP1, RPL43A, ISR1, CLB2, PHO11,
IAI11, ECM13, YBL029W, YBL028C, LSM2, ACH1, ALK2, HHF1, SCO1, CHS2, TIP1, ALG14, SRS2, ARG3, PRY1, IRC8

Microarray analysis - wt vs TF mutant (indirect evidence; Chua 2006, PMID 16880382). Condition: Cells grown in synthetic medium supplemented with 2% dextrose. Genes negatively regulated (78):
MEC1, SSE2, SLM5, PAU3, UGA4, NTH1, SCC2, REF2, ADR1, TRS23, DIN7, TOM1, GIN4, SIT1, SHC1, YER138W-A, BEM2, PAB1, ACT1, HSP12, CDC4, AMS1, GSC2, PRP38, DBF2,
SKN1, SSZ1, STE12, RTC3, GUT2, ATP2, PIR3, PLN1, GLG1, SRL3, AQY2, SPA2, RAD5, YLR046C, YPS3, APC2, DIP2, ACE2, YLR159W, CLB4, ECM22, SYM1, GSY2, HSP60, KAP95,
HXT2, ECM16, LDO16, TOP2, POR1, HXT17, NBA1, GAL11, MDM38, TOA1, ABP140, YOR289W, FRE5, MF(ALPHA)1, MLH3, PEP4, ATG11, ASA1, NUT2, JIP5, AOS1, CLN3, FUN12, YAT1, NUP170,
ALY2, IML2, YLR035C-A

Microarray analysis - wt vs TF overexpression (indirect evidence; Chua 2006, PMID 16880382). Condition: Cells grown in selective medium supplemented with 2% raffinose before induction with 2% galactose for 3 h. Genes positively regulated (109):
MEC1, APE3, YBR287W, SUL1, YCL068C, BPH1, GYP7, SRF1, TMA17, THI3, YDL038C, CPP3, SED1, VPS41, AFR1, SPO71, INO2, YDR124W, EKI1, STB3, SSD1, GGA1, YEL073C, DLD3, YAT2,
CHO1, SAH1, ICP55, YER138W-A, OXA1, HOS2, AMS1, LCL3, PRM8, COG7, KSS1, SCM4, GPC1, CHO2, RTS3, PSD2, FYV8, CCH1, BGL2, SPO11, ARG4, PIH1, HTD2, CHS7, SET5,
CRG1, POG1, PRM5, TOH1, INO1, MHO1, CAL4, RAD7, DOA1, APE1, TCD2, SRL3, BRE2, EMP46, REX3, CKI1, LUG1, PUN1, ATR1, WAR1, RSF1, STB2, SPG5, DML1, DFG5,
RIT1, SNO4, SIP3, LAP3, SQS1, YNL208W, FPR1, YNL115C, YIP3, ARE2, MVD1, ZPS1, GSH2, CIM1, BAG7, PTP2, RDR1, HSP33, FAS2, FMP40, ETL1, MF(ALPHA)1, TRE1, SPT14, PEP4,
GDE1, KTR6, SSN3, PDH1, RGC1, FRT2, SRO77, IPP1, IML2

Microarray analysis - WT vs TF Deletion (indirect evidence; Reimand 2010, PMID 20385592). Strain BY4741; S288C; R1158. Condition: Standard YPD conditions Dataset ewxtracted from The Longhorn Array Database (LAD). Transcription factor gene deletion. Genes negatively regulated (59):
PHO5, EHT1, MBA1, MTQ2, YDR222W, PHM6, HXT3, SNX41, YFL051C, ZRT1, POX1, AGA2, UGA1, YGR073C, MRP4, HTD2, MSR1, SPL2, YHR138C, PHO12, BNR1, YIR042C, TIM17, APL1, ISY1,
BUD2, TCD2, YEH1, ASP3-1, ASP3-2, ASP3-3, ASP3-4, UPS2, YLR302C, YLR416C, TAF8, MSS1, ARG80, UBX4, DLT1, YNL324W, NAR1, MER1, YNL184C, YNL170W, AAH1, YNR066C, RPL18A, YOL107W, IZH4,
GSH2, RPP2A, TOA1, MCH5, YOR318C, ECM23, PHO11, PRY1, NET1

Microarray analysis - WT vs TF Deletion (indirect evidence; Reimand 2010, PMID 20385592). Strain BY4741; S288C; R1158. Condition: Standard YPD conditions Dataset ewxtracted from The Longhorn Array Database (LAD). Transcription factor gene deletion. Genes positively regulated (87):
FES1, OPY1, YBR134W, GPX2, MAK32, ARE1, YCR050C, PPH21, NAT1, PRM7, SNQ2, KIN1, INO2, YDR209C, CPP2, GCN2, SIZ1, THI74, RBA50, PRB1, RPN3, YFL068W, MDJ1, PDE1, LSB1,
YGR137W, BTN2, ZPR1, BIO2, YRF1-3, ERG11, YCK1, ARO9, YHR219W, UBP7, MPH1, YKL225W, OAC1, MDH1, MMO1, PHD1, MLO50, ARP6, TOS4, LCB5, ERO1, YMR057C, ARG7, SOV1, HFD1,
EAR1, SPT21, HSC82, GAS3, YRF1-6, DMA2, YDJ1, SIS1, ARC35, MCH4, YOR015W, STI1, HIR2, WHI2, MSA1, CDC21, PTC5, BFR1, YOR218C, VPH1, MBF1, FAA1, YRF1-7, HSP82, FAS2,
OXR1, CDC60, VPS30, GCR1, SWI1, SEC8, PTA1, YBL077W, PIN4, SLA1, CST26, YBR071W

RT-PCR - wt vs TF mutant (indirect evidence; Wimalarathna 2011, PMID 21538248). Strain S288c. Condition: exposure to 100 µM inositol. Genes negatively regulated (35):
KCS1, ARG82, MSS4, DPP1, FAB1, HXK2, OLE1, ECT1, CHO2, PCT1, EPT1, ELO1, ERG20, INO1, LSB6, OPI3, SAC1, FAS1, TGL4, CKI1, VPS34, STT4, NTE1, PLB2, PLB1,
ERG5, TGL3, PIK1, CPT1, ITR2, PLB3, DGA1, FAS2, PIS1, CDS1

Microarray analysis - wt vs TF mutant (indirect evidence; Chumnanpuen 2013, PMID 24456840). Strain S288c. Condition: Steady-state aerobic chemostat 30.C. Genes negatively regulated (224):
ALG1, NPL4, FZO1, TDP1, SPO23, VBA2, PRD1, MGR1, PDI1, BPH1, SSK22, AAD3, AAD4, UFD2, PCL9, DLD1, MSH5, ARF2, RPN6, VAM6, BAP3, SPO71, NUP42, SPR28, HSP78,
PEX10, CCC2, ZIP1, DIT2, DIT1, RPN9, GPI17, UGO1, IZH1, LPP1, YRF1-1, HAT2, AFG1, AFG3, MAM1, DNF1, YRF1-2, EMP47, ACT1, MDJ1, RPN11, RET2, YPS5, HFM1, SAP4,
SPO74, PMR1, INO80, SEC27, MON1, COQ8, VPS45, GUP1, PYC1, RPT6, HEM2, PDR1, SCL1, NMA2, MSB2, MSP1, PCP1, SPT6, RPS23A, CRH1, RTA1, PHB2, RAD2, YTA7, SLH1,
YRF1-3, CBP2, VMR1, ECM29, OPI1, SPO13, CUP1-1, CUP1-2, RSC30, MSR1, CTM1, REC104, DNA2, IMD2, SLN1, QDR1, SEC24, RNR3, SSM4, PDR11, MPH1, FLO11, PAU1, VPS35, SFH5,
BCK1, SSC1, NTA1, HIR3, DAN4, FRE2, UBA1, ADD66, COY1, MCD4, LHS1, MPE1, PAN3, TRK2, BET3, DRE2, JLP1, SSA2, UBR2, MLH2, RIC1, SIC1, XDJ1, ICT1, MAS1,
APS1, MDL1, MMR1, PBA1, BNA5, HSP60, LCB5, IMH1, PEX30, CHS5, SEC61, NAM2, SPP382, CRN1, SEC39, YRF1-4, YRF1-5, ERO1, DAK1, HUG1, RSE1, SRC1, TSA1, UBX2, STV1,
YTA12, ECM5, HSC82, RAD14, SCJ1, BCH1, DSS1, YME2, FKS3, YRF1-6, PEX6, SEC21, RAD50, CWC25, ZWF1, APC1, NAM9, FAR11, TOM70, APP1, TOP2, SAL1, NIS1, MSK1, SAM50,
VPS27, ABZ1, DSE4, AAD15, BDS1, HXT11, SMF1, AUS1, HST3, SMP3, PDR5, SEY1, YRM1, MGM1, CLP1, RPT4, DSE3, PMT3, KRE5, GPB1, PHR1, YRF1-7, THI21, BEM4, ATG5,
GDE1, MSD1, YDC1, VPS16, SMA1, SKS1, ATG11, FHL1, COG4, RPS23B, ARR2, BOI1, PET112, PIM1, PDR3, COQ1, SCO1, TAT1, SRS2, JEM1, NSP1, KAR2, BET4, HXT12

Microarray analysis - wt vs TF mutant (indirect evidence; Chumnanpuen 2013, PMID 24456840). Strain S288c. Condition: Steady-state aerobic chemostat 30.C. Genes positively regulated (45):
EHT1, KAR4, FIG2, ADH7, RPL31A, PRM7, BSC1, GLO2, SAM2, UTR2, TMA20, CHO1, SAH1, MOT2, CHO2, ARG4, HTD2, EPT1, PRI1, INO1, OPI3, ADO1, XPT1, FAS1, RPL22A,
CKI1, DPH5, NNT1, URA5, RSF1, SAP30, URA10, FOL1, PSD1, CPT1, ACC1, AGA1, INO4, HIS3, SAM3, FAS2, SSN3, SPE3, CDS1, NRG2

RNA-seq - wt vs TF overexpression (indirect evidence; Kim 2019, PMID 31445083). Strain SQ01. Condition: SC medium. Genes positively regulated (345):
PHO5, PBY1, YBR096W, TKL2, PTC4, VMA2, AMN1, IFA38, PEX32, RPS9B, RPL21A, ARC40, DPB3, PAF1, COS2, GLK1, YCL021W-A, LEU2, ADP1, SRD1, SYP1, PER1, ABP1, GIT1, COS7,
MPH2, HBT1, RRI1, PRR2, RBS1, CRD1, HEM25, TMA17, NAT1, MRX9, OSH2, ERP3, TSC13, TRP1, PST2, AIM7, PAA1, TPS2, TVP15, VBA4, INO2, YDR124W, ECM18, CCW22, DPP1,
CPR5, SWA2, HXT7, HXT6, HXT3, CNL1, CTS2, SDH6, SHE9, PDR15, FDC1, YDR541C, SDD1, UTR5, URA3, VAC8, WBP1, FAA2, MIG3, ERG28, ICP55, AIM9, AIM10, DSE1, RPS26B,
YER134C, PDA1, COS4, SAD1, UBP6, HIS2, ULI1, HXK1, COS12, YGL262W, YPS5, YGL258W-A, VEL1, ADH4, SEC15, SAP4, MIG2, CHC1, POX1, CDC55, YIP5, AIM14, ARI1, MRF1, MON1,
MLC1, MF(ALPHA)2, YBP2, SCW11, ERG4, PMC1, ERG26, STF2, RME1, FMP48, YGR122W, THI4, RTS3, PSD2, ATF2, RNR4, XKS1, TDA10, YGR210C, SLI1, PET54, CPD1, COQ6, SAY1, YGR266W,
SCW4, IMA1, VMR1, RPS20, DIA4, VMA16, RRF1, DDE1, CUP1-2, ERG7, OSH3, HXT4, YPT35, BZZ1, TOM71, ARO9, YHR140W, DSE2, PEX18, SOL3, ERG9, PPX1, SMN1, YHR210C, YHR213W,
PHO12, IMD2, IMA3, SUC2, GUT2, PAN6, AYR1, SEC6, TED1, TIR3, EGH1, SEC11, YPS6, IMA4, IMA5, PEX2, NIT2, AVT1, SAG1, TES1, RAV1, NUP85, IBA57, YJR142W, DAN4,
MPH3, COS5, DOA1, EAP1, PEX1, MRPL38, PIR1, APE2, GPM1, DGR2, APE1, TEF4, VMA5, YKL069W, YKL033W-A, OSH6, FOX2, PAM17, YKR070W, UBP11, SSA2, LMO1, LOT6, RPL15A, MLO50,
OSW2, SPC3, LAM6, ALT1, ERG27, CFT2, PEP3, ECM22, SYM1, GSY2, ECI1, UBC12, NIT3, BUD8, RPS22B, ELO3, YLR415C, FMP27, COS3, CUE4, HMG1, DAK1, TEM1, CYB2, HXT2,
FAR8, YMR099C, ASC1, PAH1, MME1, SSO2, TOM40, ERG12, GUA1, ERG8, FMP42, BCH1, TPS3, PPA2, GPI12, TDA1, YMR317W, COS1, THI12, RPS19B, ERG24, PRM1, GOR1, SIP3, GIS2,
RTC4, VPS75, LAP3, YNL195C, SRV2, RAS2, TPM1, LAT1, LAP2, SAM50, DSE4, YNR068C, BSC5, IMA2, YOL131W, RRI2, SKM1, MPD2, ADH1, ATG19, GSH2, OPI10, CMK2, IRC10, ALG6,
TIR4, DDL1, CUE5, VPS5, NRT1, OST3, TCB1, YVC1, HEM15, DCI1, WTM1, HES1, APC5, OSW1, DSE3, HEM4, FSH3, CIR2, NDD1, PHR1, YPL247C, RBD2, YPL245W, OYE3, RNY1,
CQD1, MSD1, GLR1, GCR1, PMA2, ULA1, MRX21, YOP1, VMA13, UBA3, SPE3, TMH18, LOA1, NCA2, GPH1, CSA1, AOS1, AQY1, OPT2, PRM9, YAR061W, PHO11, BNA4, ALG3, COQ1,
TIP1, TDH1, GYP6, YCL019W, YDR034C-D, CSH1, YER078W-A, YFL002W-A, YHL009W-B, YJL113W, YML045W, CMC4, YPL060C-A, AAP1, YDR261W-B, YGR161W-B, YHR213W-B, YLR410W-B, YOR192C-B, ICR1

RNA-seq - wt vs TF overexpression (indirect evidence; Kim 2019, PMID 31445083). Strain SQ01. Condition: SC medium. Genes negatively regulated (394):
BMT2, MAK5, SUP45, SPP381, SWC5, ALG7, ENP1, EFM2, HMLALPHA2, FRM2, SAT4, BUD23, YIH1, HMRA2, HXT15, BRE4, NOP6, TRM8, MGT1, GGC1, YDL177C, GID12, SFA1, CDC36, CLB3,
SAS10, SCM3, RPL41B, SRP14, BDF2, UBC9, RAD59, PBP4, GRX6, PSF1, ARO3, CDC34, UBC5, UBC13, DNF2, PDS1, TRM1, DPB4, MTQ2, TAF10, CSN9, SND1, HST4, NUP42, RAD9,
HTA1, YDR249C, MET32, HEL2, TLD1, RNH202, SUR2, BFR2, BCP1, PHO92, SXM1, NPL3, ECM11, YHP1, PFA5, SPP41, RMT2, VPS72, MZM1, ITR1, URC2, RBA50, STL1, SIT1, GLY1,
BUD16, PMP2, YAT2, GLN3, MXR1, JHD1, HOM3, HIS1, FCY2, FCY22, ICL1, ARG56, VTC1, ALD5, MET6, IES5, RAD51, UBP9, YER137C, SPT2, BCK2, CCA1, GRX4, AGP3, MIL1,
SMX2, MSH4, PHO4, CDC26, SAP155, HAP2, MCM6, STR3, MND1, PCL10, SOH1, ARO5, NBP35, LIF1, SCY1, DBP3, RPB9, RAD6, OLE1, HEM2, CGR1, PIB2, PEX31, UFD1, YGR079W,
TEL2, ENP2, CYS4, QCR9, CCH1, NOP19, BUD32, EFG1, BGL2, MUP3, RPL14B, QCR10, ARG4, YHR033W, NOP10, IPI1, RPF1, YNG2, ORC6, SET1, CIA2, THP2, DBP8, NMD3, FKH1,
DPH1, YIL092W, SER33, EFM4, MET30, FAF1, URM1, CFD1, YAP5, OPT1, PRP21, RPS14B, MNN5, JJJ2, DAS1, TIM17, LSM1, IME2, PAM16, GSH1, CCT3, CTK2, MPP10, MET3, ILV3,
LSM8, HIT1, CCT5, NPA3, MIR1, SFC1, YJR096W, PXP2, AAD10, HXT16, TRP3, YKT6, TPK3, RSM22, LTV1, CTK1, RCI50, APN1, YKL102C, UTP11, CWP1, YJU2, CAB3, SRX1, RRP14,
SMY1, DHR2, PSG1, YKL063C, LAC1, SFT1, AUR1, MET14, MEH1, RSC4, YKR015C, RPC37, LAS1, MET1, SIS2, PCK1, MMP1, FRE6, DRS1, THI73, NSE1, PPR1, BRE2, MEU1, FCF2,
SUL2, IDP2, SAM1, PEX13, CCC1, RSA3, IFH1, BUR2, TOP3, MAP1, RPS30A, YLR297W, MET17, MMS22, CWC24, NMA1, RPS25B, FBP1, REH1, GAG1, BLS1, ECM7, LEU3, PGA3, DAT1,
YML108W, VPS9, UFO1, AIM33, YML082W, ATP18, TDA9, DUS1, SRC1, YML018C, MRPL39, GIS4, AIM34, ADI1, BUB2, ARG7, ILV2, PSO2, SPG5, TAF7, CUS1, GSR1, ADE4, TGL3, RFA2,
SKP2, STB1, TRF5, YIF1, SUI1, CSL4, JJJ1, RAP1, MRX7, RIO2, DUG3, IBD2, IGO1, CUZ1, LSM7, MLS1, RPC19, MET4, OCA1, AQR1, OCA2, MSG5, YNL033W, FAP1, RCM1,
YNL019C, RLP7, ESF2, RRP40, MED7, TRM13, SHR5, ZEO1, NDJ1, RTG1, MET22, ARG1, LDS2, TSR4, IZH2, IRC23, BUD21, RKI1, RGS2, SFL1, PNO1, NFI1, LCB4, RPS30B, SLK19,
MRM1, DED1, RPB10, SAS5, ISU2, WTM2, ESA1, TMA16, GPN2, RRP36, RRS1, YOR302W, LDB19, SNC2, REV1, FEX1, FEX2, ATP15, DIM1, RPL36B, BMS1, TYW1, POS5, SPT14, UME1,
ISU1, RPS9A, KTR6, ELC1, TRM44, TIF6, DSS4, APL4, TIF5, OPY2, DBF20, RRP15, NOC4, MAY24, SGV1, NUT2, FLC2, YAT1, BRN1, RPL23A, KTI11, TOD6, MRPL16, YBL028C, RPL19B,
RFT1, HIR1, UTP20, RCR1, HHF1, HHT1, HMT1, ATP3, SRS2, DPB11, SIP4, PSF2, MTR4, LYS20, CMI7, YKL068W-A, DPA10, KSH1, DPM2

RNA-seq analysis - TF Over-expression vs WT (indirect evidence; PMID 38412934). Strain BL03-D-4. Condition: Single colonies were pre-cultured in 5 mL YPD at 30 °C and 200 rpm for 12 h, and subsequently used to inoculate 50 mL YPD in a 250 mL shake flasks. Transcription factor overexpression. Genes positively regulated (2061):
PAU8, SEO1, YAL065C, YAL064W-B, TDA8, YAL064W, FLO9, YBR096W, YMC2, VID24, AIM3, YSA1, RAD16, CBP6, MRPL36, SHE3, AGP2, HSL7, ATG42, IRA1, MRPS9, RTC2, APD1, SLI15, AMN1,
YSY6, SMY2, EHT1, FZO1, RPS6B, SMP1, YPC1, MBA1, GDT1, NTC20, AIM4, KTR4, BEM1, MCM7, COS111, LDH1, KTR3, FTH1, DUR12, ERV15, MET8, YBR225W, PRP5, ERT1, THI2,
VVS1, ENP1, HIS7, ARO4, RIB5, SHG1, MIC12, YPT10, MRPL37, SDH8, MRPL27, YBR284W, YBR287W, APM3, YBR292C, MAL33, COS2, HMLALPHA2, HMLALPHA1, FYV5, MIC10, PRD1, PEX34, KAR4, SPB1,
PBN1, KTA1, SPS22, MGR1, PDI1, GID7, ATG22, SRO9, GFD2, GRX1, HIS4, FUS1, HBN1, KCC4, YCL021W-A, NFS1, ILV6, STP22, LDB16, YCL002C, RER1, YCL001W-A, MRPL32, SAT4, RVS161,
SRD1, MAK31, HSP30, YCR022C, YCR023C, SLM5, PMP1, YCR025C, FEN2, BUD5, MATALPHA2, MATALPHA1, YCR041W, YCR043C, PER1, IMG1, THR4, YIH1, TAH1, TVS1, BUD31, HCM1, IMG2, RSA4, SSK22,
SOL2, AHC2, TRX3, YCR087C-A, ABP1, FIG2, KIN82, HMRA2, GIT1, YCR099C, EMA35, YCR102C, PAU3, ADH7, RDS1, AAD3, COS7, MPH2, HXT15, THI13, LRG1, ADY3, GUD1, AIM6, OST4,
PTP1, SSB1, HO, WHI4, FMP45, CDC13, PRR2, UGA4, HEM3, GGC1, SNF3, ARF1, PPH22, YDL186W, RPL41A, INH1, AIR2, GLT1, UGA3, UGX2, MSH5, LDB17, BPL1, RPO21, RGT2,
ARF2, RDI1, STF1, RPP1B, YDL129W, PCL2, SNA4, YFH1, HEM25, CYK3, YDL114W, MSS2, RAM1, NUR1, YDL085C-A, RPS16B, RPL13A, MRK1, RPL31A, COX9, IDP1, SYO1, RPS29B, MCH1, PBP4,
SLC1, MRP10, FAD1, PRM7, BSC1, GPR1, RTK1, CDC7, NOP1, YDL012C, GRX6, YDL009C, ATP16, NTH1, YRB1, TRP1, GAL3, YDR010C, GCV1, DAS2, RPS11A, REG1, YDR029W, LYS14, KRS1,
RSM10, HEM13, RPC11, PST1, MAK21, RPS13, RAD55, SHU2, PET100, TFB5, AFR1, SSS1, BMH2, TVP15, ARP10, TMN2, MRX14, KIN1, INO2, YDR124W, ECM18, ARO1, MTQ2, MKC7, KGD2,
NUM1, RPA14, YDR157W, HOM2, SDH4, UPS3, MSS116, AHA1, ADR1, COX20, HEM1, RTN1, YDR249C, PAM1, RMD5, RKM4, YAP6, EXG2, YDR262W, CCC2, GLO2, YDR274C, PMP3, MTH1, INM2,
SSD1, ATP5, GPI11, CPR5, GIC2, IPK1, OMS1, MRPL35, TIM11, HXT7, HXT6, SVF1, MRP1, YPS7, ATP22, SBE2, TRR1, TRP4, CNL1, EAF1, ESF1, MOR1, FRQ1, PHO92, BCS1,
ATP17, RGA2, SDH6, COI1, RPP2B, IAT4, HPT1, DIT2, DIT1, RPB7, MRP20, PDR15, STE14, DFM1, YDR415C, RPL12B, DYN2, NPL3, THI74, SSN2, YDR444W, RPS17B, ADA2, RPS18A, GUK1,
NHX1, TOM1, MFA1, STP1, RPL27B, IZH1, MZM1, PUF6, ITR1, RPL37B, SAM2, LPP1, SPG3, EMI1, GRX2, URC2, SPS2, SPS1, AGE1, SNA2, RBA50, HLR1, QCR7, APA2, HSP31,
FDC1, YDR541C, PAU10, YRF1-1, YEL073C, RMD6, DLD3, DSF1, HXT13, CAN1, PRB1, SOM1, HHY1, PCM1, SDD1, RPL12A, MAK10, AFG1, IES6, UTR2, CYC7, UTR4, ANP1, MCM3, VMA3,
SNU13, RIP1, TIM9, PMP2, UBC8, GLC3, YEL008W, IRC22, PAC2, TIR1, BIM1, YAT2, ZRG8, PHM8, SAH1, MEI4, ACA1, ISD11, TPA1, RSM18, HOM3, PIC2, HIS1, CEM1, ICL1,
RGI1, ARG56, VTC1, ALD5, RPS24A, YOS1, ICP55, YER079W, SER3, GET2, LDM1, ILV1, AIM10, DOT6, PTC2, MET6, RPS8B, TMN3, RPL23B, AVT6, NSA2, LCP5, SAK1, COM2, PMD1,
YER138W-A, FTR1, SPT15, SPI1, OXA1, BEM2, GCG1, BCK2, TMT1, FMP10, YER187W, YER188W, COS4, DDI3, SNO3, SNZ3, THI5, AGP3, AQY3, DAK2, ZNF1, YFL051C, ALR2, RGD2, FET5,
ACT1, MOB2, RPL22B, RIM15, AGX1, STE2, BST1, GAT1, PAU5, YFL019C, GNA1, YFL015C, AUA1, WWM1, YPI1, SAD1, YFR006W, YFH7, MIC19, IGD1, YFR018C, ROG3, QCR6, PHO4, SAP155,
KGD4, IRC7, COS12, YGL262W, PAU11, YGL260W, YPS5, YGL258W-A, PDE1, MTO1, YGL230C, SAP4, MTC3, VRG4, SDT1, EDC1, MDM34, CLG1, MIG2, SIP2, KEX1, ARO8, HOS2, COX13, RPS26A,
COX4, TPN1, STR3, ATG1, MPT5, RAD54, SUT1, YGL159W, ARI1, LYS5, RPL9A, GPI10, HUL5, PCL10, RSM23, MET13, RPS2, GPG1, CDC20, SNF4, YGL114W, NSA1, RMD9, MLC1, USE1,
LIF1, MF(ALPHA)2, YGL088W, SCY1, MIY3, HNM1, RPB9, MRH4, PUS2, PYC1, DUO1, YBP2, RAD6, PRM8, TYW3, TIF4632, ALG13, RIM8, RNA15, MIG1, AGA2, RPL24A, RPL30, TRP5, PUF4,
ERG4, MPO1, LEU1, PMA1, MSB2, VMA7, DPC29, MTL1, TIM21, RPL26B, ORM1, YGR039W, KSS1, RME1, YGR045C, UFD1, YGR050C, YGR054W, SPT4, VHT1, YGR067C, ART5, ROM1, MRPL25, TOM20,
MRP13, RPL11B, UTP22, PRP31, DBF2, TPC1, ASK10, GTF1, CLB6, YGR117C, RPS23A, MEP1, PPT1, VSB1, YGR126W, YGR127W, TPO2, ENP2, ECL1, RPL24B, GPC1, YGR153W, PTI1, CHO2, NSR1,
TIF4631, TRS65, CLC1, QCR9, TYS1, CRH1, HIP1, SNG1, PMT6, YCH1, CIR1, SER2, TRX2, RTA1, MRPL9, HSV2, DIE2, NAS6, MIC26, YGR237C, SOL4, MGA1, RIE1, MTM1, FOL2,
RTT102, SCW4, BGL2, UPA1, MAL13, MAL12, PAU12, COS6, YHL050C, COS8, ARN2, ARN1, YHL037C, MUP3, VMR1, RPL8A, OCA5, WSC4, RIM101, YHL026C, RIM4, SPO11, YHL017W, DUR3, YHL012W,
YHL008C, HSE1, QCR10, GPA1, TIM10, STP2, RPL27A, DIA4, ARD1, ARG4, DED81, YHR020W, RPS27B, MAS2, THR1, DAP2, SLT2, NEL1, SRB2, NCP1, DOG2, YHK8, SMF2, COX6, CIC1,
CUP1-1, CUP1-2, FYV4, GIC1, HTD2, DYS1, PCL5, NOP10, YHR078W, IRE1, SAM35, STE12, PAL2, SFB3, SBE22, GRE3, CDC12, ERP5, LSM12, NDT80, FUR1, ECM14, RPL42B, CHS7, RPC10,
CRP1, MRPL6, SKG6, SPO12, PRP8, THP2, OYE2, KOG1, GPI16, PTH1, PPX1, SCH9, BAT1, CRG1, YHR219W, YIL177C, PAU14, CSS1, YIL165C, NIT1, YIL163C, RRD1, RPL40A, ATG32, PAN6,
SSL2, TPM2, TMA108, OM45, FLX1, KGD1, SIM1, QDR2, QDR1, RPI1, PRM5, POR2, COX5B, SEC24, YIL108W, MOB1, FMC1, LYS12, AVT7, AIM19, YIL086C, AIR1, HOP1, MAM33, FIS1,
EFM4, YIL055C, YIL054W, RPL34B, PCL7, DFG10, SYG1, PRM2, CAP2, ULP2, YKE4, RPL2B, BAR1, TIR3, DOT5, EST3, URM1, EPS1, SGN1, DJP1, PAN1, STS1, SQT1, YIR016W, MET28,
YIR020C, MRS1, DAL1, DAL4, DAL2, DAL3, LYS1, YPS6, PAU15, YIR042C, YJL225C, VTH2, YJL218W, REE1, NUC1, NCE101, ACO2, ELO1, CDC6, YJL193W, SOP4, RPS14B, RPS22A, RPL39, MNN5,
ATG36, RBH1, ATG27, KRE9, TOH1, ASG7, QCR8, TPK1, HSP150, FAR1, SSY5, FBP26, SNA3, RPA34, TIM17, GLG2, RPS21B, MRS3, YJL132W, TRK1, ALB1, RPE1, MDV1, PRM10, YJL107C,
IME2, SET4, PAM16, GSM1, MEF2, LSB6, CHS6, SAP185, PHS1, MRPL49, TPH3, AVT1, MRX12, SAG1, APL1, MHO1, TMA22, ESS1, PET191, SSC1, TAH11, CYC1, UTR1, OSM1, RAD7,
KCH1, APS2, RPA12, ARP3, YAE1, HAM1, OPI3, MIR1, STE18, IME1, RPL43B, SFC1, YJR096W, JJJ3, RSM26, CPA2, PXP2, STE24, ATP2, IBA57, RPS5, YJR124C, VPS70, TIM8, YJR146W,
HMS2, BAT2, YJR149W, DAN1, PGU1, HXT16, MPH3, COS5, FRE2, COS9, SRY1, URA1, SAC1, TRP3, STE6, EAP1, MST1, ACP1, CNB1, HYM1, SPE1, PRS1, RPL17A, STE3, MRPL38,
YKL162C, KDX1, RCN1, RPS27A, SDH1, SDH3, MRPL31, CMC1, RMA1, PMU1, RRN3, OAC1, KTI12, HAP4, GFA1, APE1, YKL102C, MTC2, YKL097C, YJU2, YKL091C, CAB3, CYT2, SRX1, MDH1,
TEF4, DHR2, YKL069W, NUP100, YNK1, YET1, DEF1, MDM35, MMO1, PHD1, PTM1, RGT1, TUL1, IXR1, MAE1, ATP7, UFD4, MRT4, LAC1, RPL14A, AUR1, MRP17, MRPL13, PRY2, YPT52,
YKR015C, MIC60, YKR018C, DBP7, DAL80, GAP1, YKR041W, UTH1, NAP1, TRK2, MRS4, YSR3, RHO4, TRM2, KTR2, DRE2, SIS2, MSA2, MTD1, RPF2, MRPL20, TGL4, PXL1, SRL3, SRP40,
PTR2, PCK1, UBP11, SKG1, YLL067C, YLL066C, PAU18, AYT1, HSU1, YCT1, FRE6, COF1, LDB18, YBT1, RNP1, SDH2, VPS13, UBI4, GRC3, FRA1, TPO1, ISA1, POM33, COX19, EMC6,
PUF3, SOF1, PSR1, COX17, SPO75, DNM1, YLR001C, THI73, SSK1, PAM18, RLP24, YEH2, IZH3, SED5, RPL15A, PAU23, COX12, AFB1, NFG1, RPS0B, MLO50, FCF2, NRS1, SHM2, FRS1,
RPL22A, FYV7, MEF1, RFU1, BUD20, RAX2, XDJ1, HRT3, YLR108C, AHP1, YLR111W, YLR112W, HOG1, MSL5, TML25, ZRT2, RKM5, SLS1, ACF2, RMP1, SPE4, YLR152C, ASP3-1, YLR156W, ASP3-2,
ASP3-3, YLR159W, YLR162W, RPS31, UPS2, IDP2, CBF5, RFX1, YLR177W, TFS1, YLR179C, SAM1, RPL37A, EMG1, ATG26, UPS1, PWP1, NOP56, MSS51, HMX1, PNP1, CLB4, FRE1, COA4, MSC3,
CCC1, UCC1, YLR225C, THI7, CDD1, IRC20, RCK2, YEF3, SSP120, YLR255C, HAP1, HSP60, TMA7, RED1, RPS28B, PDR8, BOP2, MCM5, RSO55, RPS30A, GCD7, SEC72, GSP1, ATP14, YLR296W,
YLR297W, ECM38, EXG1, YLR302C, MET17, ACO1, CDA1, ATG39, SPH1, PEX30, RPL38, YLR326W, REC102, JIP3, MID2, RPS25B, VRP1, RPP0, FKS1, GAS2, LUG1, BUD8, ILV5, ADE13, RPS22B,
SSQ1, ARC18, ELO3, SEC61, CSR1, NAM2, REH1, CCW14, ATP10, CST9, COX8, VPS33, AFG2, BDF1, DUS3, BLS1, CTR3, YLR415C, URA4, RPN13, TDA5, SEN1, TSR2, DIF1, MRPL4,
ECM7, RPL6B, FPR4, HMG2, SST2, RIF2, GAB1, YLR460C, PAU4, YRF1-4, YRF1-5, COS3, COX14, ERG13, TUB3, PHO84, NDI1, NAB6, VAN1, BUL2, COQ5, URA5, NUP188, CUE4, RPM2,
AIM33, YML082W, ATP18, TDA9, CFF1, CPR3, HMG1, RPL6A, RPS1B, NTE1, SML1, IMD4, SPC2, AIM32, PRM6, PRP39, RRN11, CAT2, SRC1, RPS18B, YML6, RPS17A, NSE5, APT1, UNG1,
YML018C, PSP2, PPZ1, MRPL39, TRM12, GLO1, ANY1, CLU1, MAC1, UBC7, YMR027W, RSF1, ARG80, FET3, ARG7, AEP1, KAR5, NAT4, MOT3, TVP18, IRC21, SDD2, NAM7, YMR082C, YMR085W,
PDL32, YTA12, UTP15, SNO1, SNZ1, MUB1, SRT1, YMR103C, YPK2, PGM2, ILV2, YMR114C, ASC1, NCW1, EPO1, DLT1, SAS2, DPI35, REC114, GID8, GAT2, SIP5, RPS16A, NDE1, AIM36,
MRPS8, PAH1, MME1, ALD3, ALD2, EAR1, DDR48, ECM5, FPY1, SPT21, CTL1, YMR181C, MRPS17, GCV2, GYL1, MRPL24, RPL36A, CIK1, ROT1, TOM40, YMR206W, SKY1, GUA1, FSH2, MRPL44,
